7-cyano-7-deazaguanine biosynthesis in Pseudomonas fluorescens (strain SBW25)

Class: Purine metabolism

Member: 7-cyano-7-deazaguanine synthase, gene queC (PFLU_4904), UniProt C3JYR8, EC 6.3.4.20
  7-carboxy-7-carbaguanine + NH4(+) + 2 ATP => 7-cyano-7-carbaguanine + 2 AMP + 2 diphosphate + 2 H(+) [RHEA:27982]
  7-carboxy-7-carbaguanine + ATP + H(+) => 7-carboxyadenylyl-7-carbaguanine + diphosphate [RHEA:85175]
  7-carboxyadenylyl-7-carbaguanine + NH4(+) => 7-amido-7-carbaguanine + AMP + 2 H(+) [RHEA:85179]
  7-amido-7-carbaguanine + ATP => 7-iminomethyladenylyl-7-carbaguanine + diphosphate [RHEA:85183]
  7-iminomethyladenylyl-7-carbaguanine => 7-cyano-7-carbaguanine + AMP + H(+) [RHEA:85187]
  Cofactors: Zn(2+)
  Function: Catalyzes the ATP-dependent conversion of 7-carboxy-7-deazaguanine (CDG) to 7-cyano-7-deazaguanine (preQ(0)).
  Evidence for the pathway: by sequence model
